Translation in Shigella flexneri 5 str. 8401
Subsystem of iSFV_1184, a genome-scale metabolic model of Shigella flexneri 5 str. 8401. It holds 1 reaction and 1 gene.

1. Pseudouridylate synthase (PSUDS)
   2 H+ + Alpha-D-Ribose 5-phosphate + Uracil → H2O + Pseudouridine 5 phosphate C9H11N2O9P  (cytosol)
   Genes: sfhB [SFV_2658]
   MetaNetX MNXR103310